Text mining of the figure suggests these Homo sapiens genes: TBK1, IRF3, CGAS
Text mining of the figure suggests these Mus musculus genes: Tbk1, Irf3, Cgas

Caption: Overview of the cGAS-STING pathway in cancer cells and surrounding cells. Pro-tumorigenic TME in cancer from chronical inflammation by the cGAS-STING pathway in cancer cells and normal cells surrounding them. Genome instability and damaged mitochondria in cancer cells produce cytosolic dsDNA, which activates the cGAS DNA sensor. cGAS turns ATP and GTP to cGAMP, which activates STING on the ER membrane. The activated STING translocates to Golgi and recruits TBK1, which phosphorylates IRF3. The phosphorylated IRF3 promotes the expression of inflammatory factors, which results in the inflammatory environment. The inflammatory factors also activate oncogenes in normal cells surrounding the cancer cells, which triggers the cGAS-STING pathway in the normal cells. The chain reaction of inflammation creates the pro-tumorigenic TME in cancer.
Paper: Telomere Maintenance and the cGAS-STING Pathway in Cancer. Hiroshi Ebata, et al. Cells. 2022 Jun;11(12):1958. PMC9221635, F3
Pathway figure: Telomere Maintenance and the cGAS-STING Pathway in Cancer
